Left side:
- 2,4,7,9-tetrahydroxy-6-methyl-8-(2-methylbut-3-en-2-yl)-1-oxo-1H-phenalen-3-ol [2,4,7,9-tetrahydroxy-6-methyl-8-(2-methylbut-3-en-2-yl)-1-oxo-1H-phenalen-3-olate]: CHEBI:145870; formula C19H17O6, charge -1; SMILES C=CC(C)(C)c1c(O)c2c3c(c(O)cc(C)c3c1O)C([O-])=C(O)C2=O
Right side:
- (2'R)-atrovenetin [(2'R)-atrovenetin(1−)]: CHEBI:145872; formula C19H17O6, charge -1; SMILES Cc1cc(O)c2c3c(c(O)c4c(c13)O[C@H](C)C4(C)C)C(=O)C(O)=C2[O-]
Reaction SMILES (left to right): C=CC(C)(C)C1=C(O)/C2=C(C)/C=C(/O)C3=C2C(=C1O)C(=O)C(O)=C3[O-]>>C/C1=C/C(O)=C2/C([O-])=C(O)C(=O)C3=C(O)C4=C(O[C@H](C)C4(C)C)C1=C32
Status: approved, chemically balanced.

Enzymes curated in Swiss-Prot (1 proteins, 1 organisms):
- Penicillium herquei: phnH, Hydroalkoxylation enzyme phnH (A0A1S6PUA4; physiological direction left-to-right; experimental; PMID:28240554)

Literature: PMID:28240554, PMID:31256936

These participants make up RHEA:62660: 2,4,7,9-tetrahydroxy-6-methyl-8-(2-methylbut-3-en-2-yl)-1-oxo-1H-phenalen-3-ol = (2'R)-atrovenetin
